Text mining of the figure suggests these Homo sapiens genes: ADGRA3, ZC3H13, MTOR

Caption: Mechanism of the ZC3H13/ADGRA3/PI3K/Akt/mTOR pathway in papillary thyroid cancer
Paper: N(6)-methyladenosine modification of ADGRA3 by ZC3H13 suppresses papillary thyroid cancer cell malignancy by inactivating the PI3K/Akt/mTOR signaling pathway. Li Cai, et al. Discov Oncol. 2025 Dec;16(NA). PMC12401863, F7
Pathway figure: N(6)-methyladenosine modification of ADGRA3 by ZC3H13 suppresses papillary thyroid cancer cell malignancy by inactivating the PI3K/Akt/mTOR signaling pathway
